# G protein-coupled receptor 132
KEGG ortholog K08426
Symbol: GPR132, G2A

Pathways
- Efferocytosis (map04148)

Functional classification
- KEGG Orthology (KO) > Brite Hierarchies > Protein families: signaling and cellular processes > G protein-coupled receptors
- G protein-coupled receptors > Rhodopsin family > Others > Proton-sensing GPCRs

Genes in model organisms
- Homo sapiens (human): GPR132
- Mus musculus (house mouse): Gpr132
- Rattus norvegicus (rat): Gpr132
- Danio rerio (zebrafish): si:dkey-165a24.9, gpr132b, gpr132a

References
- Ogawa A et al. Identification and analysis of two splice variants of human G2A generated by alternative splicing. J Pharmacol Exp Ther 332:469-78 (2010) PMID:19855098
